MNXR162503: Acetyl Coenzyme A C-Acyltransferase

Reaction: 3-Oxo-(2S)-Methylisocapryloyl Coenzyme A (MNXM1101993) + CoA (MNXM727276) = propanoyl-CoA (MNXM1364266) + 4-methyl-pentanoyl-CoA (MNXM744501)
Mass and charge balanced.
Compounds:
- 3-Oxo-(2S)-Methylisocapryloyl Coenzyme A (MNXM1101993; biggM:CE4796), C30H46N7O18P3S, charge -4, SMILES CC(C)CCC(=O)[C@@H](C)C(=O)SCCNC(=O)CCNC(=O)[C@@H](O)C(C)(C)COP(=O)([O-])OP(=O)([O-])OC[C@@H]1O[C@H](N2C=NC3=C(N)N=CN=C32)[C@H](O)[C@@H]1OP(=O)([O-])[O-]
- CoA (MNXM727276; chebi:57287), C21H32N7O16P3S, charge -4, SMILES CC(C)(COP(=O)([O-])OP(=O)([O-])OC[C@H]1O[C@@H](N2C=NC3=C2N=CN=C3N)[C@H](O)[C@@H]1OP(=O)([O-])[O-])[C@@H](O)C(=O)NCCC(=O)NCCS
- propanoyl-CoA (MNXM1364266; chebi:57392), C24H36N7O17P3S, charge -4, SMILES CCC(=O)SCCNC(=O)CCNC(=O)[C@H](O)C(C)(C)COP(=O)([O-])OP(=O)([O-])OC[C@H]1O[C@@H](N2C=NC3=C2N=CN=C3N)[C@H](O)[C@@H]1OP(=O)([O-])[O-]
- 4-methyl-pentanoyl-CoA (MNXM744501; vmhM:CE4808), C27H42N7O17P3S, charge -4, SMILES CC(C)CCC(=O)SCCN=C([O-])CCN=C([O-])[C@@H](O)C(C)(C)COP(=O)(O)OP(=O)(O)OC[C@@H]1O[C@H](N2C=NC3=C(N)N=CN=C32)[C@@H](O)[C@H]1OP(=O)([O-])[O-]

The same reaction in each source database:
- BiGG RE3190M (Acetyl Coenzyme A C-Acyltransferase): Propanoyl-CoA + 4-Methyl-Pentanoyl Coenzyme A = Coenzyme A + 3-Oxo-(2S)-Methylisocapryloyl Coenzyme A
